Level of organisation: Individual
Component: process learning (GO:0007612), action decreased
Component: process memory (GO:0007613), action decreased
Upstream events: N/A, Neurodegeneration; Decrease of neuronal network function; Decreased, Neuronal network function in adult brain; Inhibition, Na+/I- symporter (NIS); Thyroid hormone synthesis, Decreased; Reduced levels of BDNF; Activation, Nicotinic acetylcholine receptor; Altered, Ca2+-calmodulin activated signal transduction; Decrease, histaminergic neuron excitation; Loss of drebrin; Deposition of Energy; Increase, Pro-Inflammatory Mediators; Increase, Abnormal Neural Remodeling; Hippocampal Physiology, Altered; Disruption, neurotransmitter release; Agonism, Retinoic acid receptor; Altered brain morphology; Altered, white brain matter; Aberrant, synaptic formation and plasticity; Neuroinflammation; Decrease, neural network maturation
Downstream events: Abnormal, Foraging activity and behavior; Abnormal, Roll change within caste; Decreased, locomotion; decreased, Intellectual Quotient
Taxa (evidence): human (high), rat (high), fruit fly (high), zebrafish (high), gastropods (high), mouse (high)
Life stages: During brain development (high), Adult, reproductively mature (high)
Sex: Mixed (high)

Name: Impairment, Learning and memory
Key event 341, AOP-Wiki

Part of:
- Chronic binding of antagonist to N-methyl-D-aspartate receptors (NMDARs) during brain development leads to neurodegeneration with impairment in learning and memory in aging (AOP 12, as adverse outcome)
- Chronic binding of antagonist to N-methyl-D-aspartate receptors (NMDARs) during brain development induces impairment of learning and memory abilities (AOP 13, as adverse outcome)
- Binding of electrophilic chemicals to SH(thiol)-group of proteins and /or to seleno-proteins involved in protection against oxidative stress during brain development leads to impairment of learning and memory (AOP 17, as adverse outcome)
- Binding of agonists to ionotropic glutamate receptors in adult brain causes excitotoxicity that mediates neuronal cell death, contributing to learning and memory impairment. (AOP 48, as adverse outcome)
- Inhibition of Na+/I- symporter (NIS) leads to learning and memory impairment (AOP 54, as adverse outcome)
- Nicotinic acetylcholine receptor activation contributes to abnormal foraging and leads to colony death/failure 1 (AOP 77, as key event)
- Nicotinic acetylcholine receptor activation contributes to abnormal role change within the worker bee caste leading to colony death failure 1 (AOP 78, as key event)
- Nicotinic acetylcholine receptor activation contributes to abnormal foraging and leads to colony loss/failure (AOP 87, as key event)
- Nicotinic acetylcholine receptor activation contributes to abnormal foraging and leads to colony loss/failure via abnormal role change within caste (AOP 88, as key event)
- Nicotinic acetylcholine receptor activation followed by desensitization contributes to abnormal foraging and directly leads to colony loss/failure (AOP 89, as key event)
- Nicotinic acetylcholine receptor activation contributes to abnormal roll change within the worker bee caste leading to colony loss/failure 2 (AOP 90, as key event)
- Histamine (H2) receptor antagonism leading to reduced survival (AOP 99, as key event)
- Binding of chemicals to ionotropic glutamate receptors leads to impairment of learning and memory via loss of drebrin from dendritic spines of neurons (AOP 475, as adverse outcome)
- Deposition of Energy Leading to Learning and Memory Impairment (AOP 483, as adverse outcome)
- Co-activation of IP3R and RyR leads to reduced IQ and increased socio-economic burden through non-cholinergic mechanisms (AOP 490, as adverse outcome)
- Activation of MEK-ERK1/2 leads to deficits in learning and cognition via disrupted neurotransmitter release (AOP 499, as adverse outcome)
- Activation of MEK-ERK1/2 leads to deficits in learning and cognition via ROS and apoptosis (AOP 500, as adverse outcome)
- Retinoic acid receptor agonism during neurodevelopment leading to impaired learning and memory (AOP 520, as adverse outcome)
- Reduced oligodendrocyte differentiation during neurodevelopment leading to impaired learning and memory (AOP 525, as adverse outcome)
- Retinoic acid receptor antagonism during neurodevelopment leading to impaired learning and memory (AOP 533, as adverse outcome)
- Binding and activation of GPER leading to learning and memory impairments (AOP 535, as adverse outcome)
- Decreased thyroid hormone levels in the brain regulated via transport, metabolism and TR activation leading to decreased cognition and motor function (AOP 610, as adverse outcome)

How it works:
(Adapted from KE: 341 - in blue)
Learning can be defined as the process by which new information is acquired to establish knowledge by systematic study or by trial and error (Ono, 2009). Two types of learning are considered in neurobehavioral studies: a) associative learning and b) non- associative learning. Associative learning is based on making associations between different events. In associative learning, a subject learns the relationship among two different stimuli or between the stimulus and the subject’s behavior. On the other hand, non-associative learning can be defined as an alteration in the behavioral response that occurs over time in response to a single type of stimulus. Habituation and sensitization are some examples of non-associative learning.
The memory formation requires acquisition, retention and retrieval of information in the brain, which is characterized by the non- conscious recall of information (Ono, 2009). There are three main categories of memory, including sensory memory, short-term or working memory (up to a few hours) and long-term memory (up to several days or even much longer).
Learning and memory depend upon the coordinated action of different brain regions and neurotransmitter systems constituting functionally integrated neural networks (D’Hooge and DeDeyn, 2001). Among the many brain areas engaged in the acquisition of, or retrieval of, a learned event, the hippocampal-based memory systems have received the most study. For example, the hippocampus has been shown to be critical for spatial-temporal memory, visio-spatial memory, verbal and narrative memory, and episodic and autobiographical memory (Burgess et al., 2000; Vorhees and Williams, 2014). However, there is substantial evidence that fundamental learning and memory functions are not mediated by the hippocampus alone but require a network that includes, in addition to the hippocampus, anterior thalamic nuclei, mammillary bodies cortex, cerebellum and basal ganglia (Aggleton and Brown, 1999; Doya, 2000; Mitchell et al., 2002, Toscano and Guilarte, 2005; Gilbert et al., 2006, 2016). Thus, damage to variety of
brain structures can potentially lead to impairment of learning and memory. The main learning areas and pathways are similar in rodents and primates, including man (Eichenbaum, 2000; Stanton and Spear, 1990). While the prefrontal cortex and frontostriatal neural circuits have been identified as the primary sites of higher-order cognition in vertebrates, invertebrates utilize paired mushroom bodies, shown to contain ~300,000 neurons in honey bees (Menzel, 2012; Puig et al., 2014).
For the purposes of this KE (AO), impaired learning and memory is defined as an organism’s inability to establish new associative or non-associative relationships, or sensory, short-term or long-term memories which can be measured using different behavioral tests described below.

How it is measured or detected:
In laboratory animals: in rodents, a variety of tests of learning and memory have been used to probe the integrity of hippocampal function. These include tests of spatial learning like the radial arm maze (RAM), the Barnes maze, Hebb-Williams maze, passive avoidance and Spontaneous alternation and most commonly, the Morris water maze (MWM). Test of novelty such as novel object recognition, and fear based context learning are also sensitive to hippocampal disruption. Finally, trace fear conditioning which incorporates a temporal component upon traditional amygdala-based fear learning engages the hippocampus. A brief description of these tasks follows.
RAM, Barnes, MWM, Hebb-Williams maze are examples of spatial tasks, animals are required to learn the location of a food reward (RAM); an escape hole to enter a preferred dark tunnel from a brightly lit open field area (Barnes maze), or a hidden platform submerged below the surface of the water in a large tank of water (MWM) (Vorhees and Williams, 2014). The Hebb- Williams maze measures an animal’s problem solving abilities by providing no spatial cues to find the target (Pritchett & Mulder, 2004).
Novel Object recognition. This is a simpler task that can be used to probe recognition memory. Two objects are presented to animal in an open field on trial 1, and these are explored. On trial 2, one object is replaced with a novel object and time spent interacting with the novel object is taken evidence of memory retention – I have seen one of these objects before, but not this one (Cohen and Stackman, 2015).
Contextual Fear conditioning is a hippocampal based learning task in which animals are placed in a novel environment and allowed to explore for several minutes before delivery of an aversive stimulus, typically a mild foot shock. Upon reintroduction to this same environment in the future (typically 24-48 hours after original training), animals will limit their exploration, the context of this chamber being associated with an aversive event. The degree of suppression of activity after training is taken as evidence of retention, i.e., memory (Curzon et al., 2009).
Trace fear conditioning. Standard fear conditioning paradigms require animals to make an association between a neutral conditioning stimulus (CS, a light or a tone) and an aversive stimulus (US, a footshock). The unconditioned response (CR) that is elicited upon delivery of the footshock US is freezing behavior. With repetition of CS/US delivery, the previously neutral stimulus comes to elicit the freezing response. This type of learning is dependent on the amygdala, a brain region associated with, but distinct from the hippocampus. Introducing a brief delay between presentation of the neutral CS and the aversive US, a trace period, requires the engagement of the amygdala and the hippocampus (Shors et al., 2001).
Operant Responding. Performance on operant responding reflects the cortex’ ability to organize processes (Rabin et al., 2002).
In humans: A variety of standardized learning and memory tests have been developed for human neuropsychological testing, including children (Rohlman et al., 2008). These include episodic autobiographical memory, perceptual motor tests, short and long term memory tests, working memory tasks, word pair recognition memory; object location recognition memory. Some have been incorporated in general tests of intelligence (IQ) such as the Wechsler Adult Intelligence Scale (WAIS) and the Wechsler.
Modifications have been made and norms developed for incorporating of tests of learning and memory in children. Examples of some of these tests include:
Rey Osterieth Complex Figure test (RCFT) which probes a variety of functions including as visuospatial abilities, memory, attention, planning, and working memory (Shin et al., 2006).
Children’s Auditory Verbal Learning Test (CAVLT) is a free recall of presented word lists that yields measures of Immediate Memory Span, Level of Learning, Immediate Recall, Delayed Recall, Recognition Accuracy, and Total Intrusions. (Lezak 1994; Talley, 1986).
Continuous Visual Memory Test (CVMT) measures visual learning and memory. It is a free recall of presented pictures/objects rather than words but that yields similar measures of Immediate Memory Span, Level of Learning, Immediate Recall, Delayed Recall, Recognition Accuracy, and Total Intrusions. (Lezak, 1984; 1994).
Story Recall from Wechsler Memory Scale (WMS) Logical Memory Test Battery, a standardized neurospychological test designed to measure memory functions (Lezak, 1994; Talley, 1986).
Autobiographical memory (AM) is the recollection of specific personal events in a multifaceted higher order cognitive process. It includes episodic memory- remembering of past events specific in time and place, in contrast to semantic autobiographical memory is the recollection of personal facts, traits, and general knowledge. Episodic AM is associated with greater activation of the hippocampus and a later and more gradual developmental trajectory. Absence of episodic memory in early life (infantile amnesia) is thought to reflect immature hippocampal function (Herold et al., 2015; Fivush, 2011).
Staged Autobiographical Memory Task. In this version of the AM test, children participate in a staged event involving a tour of the hospital, perform a series of tasks (counting footprints in the hall, identifying objects in wall display, buy lunch, watched a video). It is designed to contain unique event happenings, place, time, visual/sensory/perceptual details. Four to five months later, interviews are conducted using Children’s Autobiographical Interview and scored according to standardized scheme (Willoughby et al., 2014).
Attentional set-shifting (ATSET) task. Measures the ability to relearn cues over various schedules of reinforcement (Heisler et al., 2015).
In Honey Bees: For over 50 years an assay for evaluating olfactory conditioning of the proboscis extension reflex (PER) has been used as a reliable method for evaluating appetitive learning and memory in honey bees (Guirfa and Sandoz, 2012; LaLone et al., 2017). These experiments pair a conditioned stimulus (e.g., an odor) with an unconditioned stimulus (e.g., sucrose) provided immediately afterward, which elicits the proboscis extension (Menzel, 2012). After conditioning, the odor alone will lead to the conditioned PER. This methodology has aided in the elucidation of five types of olfactory memory phases in honey bee, which include early short-term memory, late short-term memory, mid-term memory, early long-term memory, and late long-term memory (Guirfa and Sandoz, 2012). These phases are dependent on the type of conditioned stimulus, the intensity of the unconditioned stimulus, the number of conditioning trials, and the time between trials. Where formation of short-term memory occurs minutes after conditioning and decays within minutes, memory consolidation or stabilization of a memory trace after initial acquisition leads to
mid-term memory, which lasts 1 d and is characterized by activity of the cAMP-dependent PKA (Guirfa and Sandoz, 2012). Multiple conditioning trials increase the duration of the memory after learning and coincide with increased Ca2+-calmodulin-dependent PKC activity (Guirfa and Sandoz, 2012). Early long-term memory, where a conditioned response can be evoked days to weeks after conditioning requires translation of existing mRNA, whereas late long-term memory requires de novo gene transcription and can last for weeks (Guirfa andSandoz, 2012)."

Taxonomic applicability:
Basic forms of learning behavior such as habituation have been found in many taxa from worms to humans (Alexander, 1990). More complex cognitive processes such as executive function likely reside only in higher mammalian species such as non-human primates and humans. Recently, larval zebrafish has also been suggested as a model for the study of learning and memory (Roberts et al., 2013).
Life stage applicability: This key event is applicable to various life stages such as during brain development and maturity (Hladik & Tapio, 2016).
Sex applicability: This key event is not sex specific (Cekanaviciute et al., 2018), although sex-dependent cognitive outcomes have been recently ; Parihar et al., 2020).
Evidence for perturbation by a prototypic stressor: Current literature provides ample evidence of impaired learning and memory being induced by ionizing radiation (Cekanaviciute et al., 2018; Hladik & Tapio, 2016).

References:
Aggleton JP, Brown MW. (1999) Episodic memory, amnesia, and the hippocampal-anterior thalamic axis. Behav Brain Sci. 22: 425- 489.
Alexander RD (1990) Epigenetic rules and Darwinian algorithms: The adaptive study of learning and development. Ethology and Sociobiology 11:241-303.
Bellinger DC (2012) A strategy for comparing the contributions of environmental chemicals and other risk factors to neurodevelopment of children. Environ Health Perspect 120:501-507.
Burgess N (2002) The hippocampus, space, and viewpoints in episodic memory. Q J Exp Psychol A 55:1057-1080. Cohen, SJ and Stackman, RW. (2015). Assessing rodent hippocampal involvement in the novel object recognition task. A review. Behav. Brain Res. 285: 105-1176.
Cekanaviciute, E., S. Rosi and S. Costes. (2018), "Central Nervous System Responses to Simulated Galactic Cosmic Rays", International Journal of Molecular Sciences, Vol. 19/11, Multidisciplinary Digital Publishing Institute (MDPI) AG, Basel, https://doi.org/10.3390/ijms19113669.
Cohen, SJ and Stackman, RW. (2015). Assessing rodent hippocampal involvement in the novel object recognition task. A review. Behav. Brain Res. 285: 105-1176.
Curzon P, Rustay NR, Browman KE. Cued and Contextual Fear Conditioning for Rodents. In: Buccafusco JJ, editor. Methods of Behavior Analysis in Neuroscience. 2nd edition. Boca Raton (FL): CRC Press/Taylor & Francis; 2009.
D'Hooge R, De Deyn PP (2001) Applications of the Morris water maze in the study of learning and memory. Brain Res Brain Res Rev 36:60-90.
Doya K. (2000) Complementary roles of basal ganglia and cerebellum in learning and motor control. Curr Opin Neurobiol. 10: 732- 739.
Eichenbaum H (2000) A cortical-hippocampal system for declarative memory. Nat Rev Neurosci 1:41-50. Fivush R. The development of autobiographical memory. Annu Rev Psychol. 2011;62:559-82.
Gilbert ME, Sanchez-Huerta K, Wood C (2016) Mild Thyroid Hormone Insufficiency During Development Compromises Activity- Dependent Neuroplasticity in the Hippocampus of Adult Male Rats. Endocrinology 157:774-787.
Gilbert ME, Rovet J, Chen Z, Koibuchi N. (2012) Developmental thyroid hormone disruption: prevalence, environmental contaminants and neurodevelopmental consequences. Neurotoxicology 33: 842-52.
Gilbert ME, Sui L (2006) Dose-dependent reductions in spatial learning and synaptic function in the dentate gyrus of adult rats following developmental thyroid hormone insufficiency. Brain Res 1069:10-22.
Guirfa, M., Sandoz, J.C., 2012. Invertebrate learning and memory: fifty years of olfactory conditioning of the proboscis extension response in honeybees. Learn. Mem. 19 (2),
54–66.
Herold, C, Lässer, MM, Schmid, LA, Seidl, U, Kong, L, Fellhauer, I, Thomann,PA, Essig, M and Schröder, J. (2015). Neuropsychology, Autobiographical Memory, and Hippocampal Volume in “Younger” and “Older” Patients with Chronic Schizophrenia. Front. Psychiatry, 6: 53.
Hladik, D. and S. Tapio. (2016), "Effects of ionizing radiation on the mammalian brain", Mutation Research/Reviews in Mutation Research, Vol. 770, Elsevier B. b., Amsterdam, https://doi.org/10.1016/j.mrrev.2016.08.003.
Heisler, J. M. et al. (2015), "The Attentional Set Shifting Task: A Measure of Cognitive Flexibility in Mice", Journal of Visualized Experiments, 96, JoVe, Cambridge, https://doi.org/10.3791/51944.
LaLone, C.A., Villeneuve, D.L., Wu-Smart, J., Milsk, R.Y., Sappington, K., Garber, K.V., Housenger, J. and Ankley, G.T., 2017. Weight of evidence evaluation of a network of adverse outcome pathways linking activation of the nicotinic acetylcholine receptor in honey bees to colony death. STOTEN. 584-585, 751-775.
Lezak MD (1984) Neuropsychological assessment in behavioral toxicology--developing techniques and interpretative issues. Scand J Work Environ Health 10 Suppl 1:25-29.
Lezak MD (1994) Domains of behavior from a neuropsychological perspective: the whole story. Nebr Symp Motiv 41:23-55.
Makris SL, Raffaele K, Allen S, Bowers WJ, Hass U, Alleva E, Calamandrei G, Sheets L, Amcoff P, Delrue N, Crofton KM. (2009) A retrospective performance assessment of the developmental neurotoxicity study in support of OECD test guideline 426. Environ Health Perspect. Jan;117(1):17-25.
Menzel, R., 2012. The honeybee as a model for understanding the basis of cognition. Nat. Rev. Neurosci. 13 (11), 758–768.
Mitchell AS, Dalrymple-Alford JC, Christie MA. (2002) Spatial working memory and the brainstem cholinergic innervation to the anterior thalamus. J Neurosci. 22: 1922-1928.
OECD. 2007. OECD guidelines for the testing of chemicals/ section 4: Health effects. Test no. 426: Developmental neurotoxicity study. www.Oecd.Org/dataoecd/20/52/37622194.Pdf [accessed may 21, 2012].
OECD (2008) Nr 43 GUIDANCE DOCUMENT ON MAMMALIAN REPRODUCTIVE TOXICITY TESTING AND ASSESSMENT. ENV/JM/MONO(2008)16
Ono T. (2009) Learning and Memory. Encyclopedia of neuroscience. M D. Binder, N. Hirokawa and U. Windhorst (Eds). Springer- Verlag GmbH Berlin Heidelberg. pp 2129-2137.
Parihar, V. K. et al. (2020), "Sex-Specific Cognitive Deficits Following Space Radiation Exposure", Frontiers in Behavioral Neuroscience, Vol. 14, https://doi.org/10.3389/fnbeh.2020.535885.
Pritchett, K. and G. Mulder. (2004), "Hebb-Williams mazes.", Contemporary topics in laboratory animal science, Vol. 43/5, http://www.ncbi.nlm.nih.gov/pubmed/15461441.
Puig, M.V., Antzoulatos, E.G., Miller, E.K., 2014. Prefrontal dopamine in associative learning and memory. Neuroscience 282, 217– 229.
Rabin, B. M. et al. (2002), "Effects of Exposure to 56Fe Particles or Protons on Fixed-ratio Operant Responding in Rats", Journal of Radiation Research, Vol. 43/S, https://doi.org/10.1269/jrr.43.S225.
Roberts AC, Bill BR, Glanzman DL. (2013) Learning and memory in zebrafish larvae. Front Neural Circuits 7: 126.
Rohlman DS, Lucchini R, Anger WK, Bellinger DC, van Thriel C. (2008) Neurobehavioral testing in human risk assessment. Neurotoxicology. 29: 556-567.
Shin, MS, Park, SY, Park, SR, Oeol, SH and Kwon, JS. (2006). Clinical and empirical applications of the Rey-Osterieth complex figure test. Nature Protocols, 1: 892-899.
Shors TJ, Miesegaes G, Beylin A, Zhao M, Rydel T, Gould E (2001) Neurogenesis in the adult is involved in the formation of trace memories. Nature 410:372-376.
Stanton ME, Spear LP (1990) Workshop on the qualitative and quantitative comparability of human and animal developmental neurotoxicity, Work Group I report: comparability of measures of developmental neurotoxicity in humans and laboratory animals. Neurotoxicol Teratol 12:261-267.
Talley, JL. (1986). Memory in learning disabled children: Digit span and eh Rey Auditory verbal learning test. Archives of Clinical Neuropsychology, Elseiver.
Toscano CD, Guilarte TR. (2005) Lead neurotoxicity: From exposure to molecular effects. Brain Res Rev. 49: 529-554.
U.S.EPA. 1998. Health effects guidelines OPPTS 870.6300 developmental neurotoxicity study. EPA Document 712-C-98-239.Office of Prevention Pesticides and Toxic Substances.
Vorhees CV, Williams MT (2014) Assessing spatial learning and memory in rodents. ILAR J 55:310-332.
Willoughby KA, McAndrews MP, Rovet JF. Accuracy of episodic autobiographical memory in children with early thyroid hormone deficiency using a staged event. Dev Cogn Neurosci. 2014 Jul;9:1-11.